Pathway figure: Biased Ghrelin Receptor Signaling and the Dopaminergic System as Potential Targets for Metabolic and Psychological Symptoms of Anorexia Nervosa
Paper: Biased Ghrelin Receptor Signaling and the Dopaminergic System as Potential Targets for Metabolic and Psychological Symptoms of Anorexia Nervosa. Mariam S. Khelifa, et al. Front Endocrinol (Lausanne). 2021;12:734547. PMC8503187, F1
Possible Homo sapiens genes, matched automatically to the figure's text: MC4R, ARC, NPY, POMC, AGRP
Possible Mus musculus genes, matched automatically to the figure's text: da, Mc4r, Arc, Npy, Pomc, Agrp

Caption: Overview of (potentially) ghrelin-modulated appetite-regulating pathways. Ghrelin reaches the homeostatic pathway (on the right) via the peripheral circulation (hormonal route) and potentially vagus nerve. How and if ghrelin signaling reaches the VTA remains unknown. On the left: It is generally considered that ghrelin leads to the induction of DA release from the VTA to the NAc in the presence of food, but there are inconclusive findings under the absence of food. The VTA has further neuronal projections to other brain regions. The DAergic system, including anxiety or locomotion modulating circuits, is highly interconnected. On the right: In the ARC the two depicted neuronal populations have opposing effects regarding the regulation of food intake. Activation of NPY/AgRP neurons induces food intake and activation of POMC neurons leads to the suppression of food intake. Ghrelin binds GhrRs on NPY/AgRP neurons in the ARC and activates them which leads to the release of GABA, NPY and AgRP. GABA inhibits POMC neuronal activity, which leads to the reduction of α-MSH release. α-MSH induces neurotransmitter release in the second-order neurons located in e.g. the LH and PVN via binding to MC4R. AgRP is a MC4R antagonist, reducing neurotransmitter release from the second-order neurons. NPY binds Y1R or Y5R on second-order neurons, which inhibits neurotransmitter release. Second-order neurotransmitters affect other central regions, which will further mediate the orexigenic effect of ghrelin or anorexigenic effect of other factors (e.g. leptin). The interconnectivity of the hedonic system and the homeostatic system is indicated with arrows. AgRP, Agouti releasing peptide; ARC, arcuate nucleus; DA, Dopamine; GABA, γ-Aminobutyric acid; GhrR, Ghrelin receptor; LH, Lateral hypothalamus; MC4R, Melanocortin-4-receptor; mGABAR, Metabotropic GABA receptor; NAc, Nucleus accumbens; NPY, Neuropeptide Y; POMC, Proopiomelanocortin; PVN, Paraventricular nucleus; VTA, Ventral tegmental area; Y1R/Y5R, Neuropeptide Y receptor Y1 and Y5; α‐MSH, α-Melanocyte-stimulating hormone. Figure was created with BioRender.com.
